Drug: Pirmenol hydrochloride hydrate (JAN)
KEGG drug D01785

## Properties
- Formula: C22H30N2O. HCl. H2O
- Exact mass: 392.2231
- Mol weight: 392.96

## Efficacy
- Antiarrhythmic, Sodium channel blocker

## Targets
- SCN1A
- SCN2A
- SCN3A
- SCN4A
- SCN5A
- SCN8A
- SCN9A
- SCN10A
- SCN11A

## Pathways of the targets
- Adrenergic signaling in cardiomyocytes (hsa04261)
- Dopaminergic synapse (hsa04728)

## Class
- Cardiovascular agent
- DG01653  Antiarrhythmics
- DG01652  Class I antiarrhythmic agent
- DG01649  Class Ia antiarrhythmic agent

## Classification
- Therapeutic category of drugs in Japan > 2  Agents affecting individual organs > 21  Cardiovascular agents > 212  Antiarrhythmic agents > 2129  Others
- Drug groups > Cardiovascular agent > DG01653  Antiarrhythmics > DG01652  Class I antiarrhythmic agent > DG01649  Class Ia antiarrhythmic agent > DG01381  Pirmenol
- Target-based classification of drugs > Ion channels > Voltage-gated ion channels > Sodium channels > SCN1A
- Target-based classification of drugs > Ion channels > Voltage-gated ion channels > Sodium channels > SCN2A
- Target-based classification of drugs > Ion channels > Voltage-gated ion channels > Sodium channels > SCN3A
- Target-based classification of drugs > Ion channels > Voltage-gated ion channels > Sodium channels > SCN4A
- Target-based classification of drugs > Ion channels > Voltage-gated ion channels > Sodium channels > SCN5A
- Target-based classification of drugs > Ion channels > Voltage-gated ion channels > Sodium channels > SCN8A
- Target-based classification of drugs > Ion channels > Voltage-gated ion channels > Sodium channels > SCN9A
- Target-based classification of drugs > Ion channels > Voltage-gated ion channels > Sodium channels > SCN10A
- Target-based classification of drugs > Ion channels > Voltage-gated ion channels > Sodium channels > SCN11A

## Comment
- Class I antiarrhythmic agent (Ia)
- Therapeutic category: 2129
- Chemical structure group: DG01381
- Product (DG01381): D01785<JP>

## Cross-references
- PubChem: 7848847
- ChEBI: 32017
- LigandBox: D01785
